Regulon: HAP4 regulon
Organism: Saccharomyces cerevisiae S288c
Source: YEASTRACT+ (part 2 of 3)
Targets: 4514 genes: 237 with DNA binding evidence, 4453 with expression evidence, 176 with both
Sign: positive means that the factor raises the gene's expression
Systematic name: YKL109W
Product: transcription factor HAP4

BCS1, ARH1, ATP17, COI1, SHE9, URH1, DIT1, MRP20, CYM1, APT2, MRPL28, UGO1, MZM1, RSM28, SDH7, SLF1, QCR7, APA2, FDC1, YEL073C, SOM1, AFG1, RML2, RIP1, TIM9,
GCN4, AFG3, PHM8, SAH1, RSM18, HOM3, PIC2, PET117, MRX1, AIM10, AIM11, SHC1, COX15, OXA1, GCG1, ADK2, GRX4, BMH1, FMP10, YER186C, SNZ3, OTU1, FET5, RPO41, AGX1,
LPD1, MDJ1, YFH7, MIC19, YFR012W-A, QCR6, SAP155, DUG1, MRX20, KGD4, RPN12, COS12, YGL262W, YPS5, YGL258W-A, FZF1, MTO1, YGL235W, MTC3, MDM34, DSD1, COX13, COX4, RRT6, MRF1,
RSM23, YGL114W, RMD9, MNP1, MRH4, PUS2, PYC1, SDS23, PRM8, HEM2, SCW11, JAC1, SCL1, BRP1, DPC29, MSP1, RME1, YGR054W, PEF1, COX18, YGR067C, MRPL25, TOM20, MRP13, PCP1,
SHY1, MEP1, PHB1, NAT2, CCM1, MRPS35, PUS6, MSM1, CBP4, QCR9, XKS1, ZPR1, RSM27, MRPL9, PHB2, NAS6, YHB1, MIC26, PEX21, LSC2, RIE1, GND2, MTM1, ARN1, VMR1,
YLF2, MRP4, QCR10, TIM10, SOD2, TDA3, ARG4, MAS2, RRF1, FSH1, COX6, FYV4, PTC7, MSR1, GEP4, CDC12, CTM1, COX23, TOM71, MSH1, LSM12, YHR138C, MRPL6, FMO1, SSP1,
AIM18, FLO5, YHR219W, IMA3, COA1, OM45, FLX1, KGD1, FMC1, RSM25, AVT7, MAM33, FIS1, PCL7, APQ12, TIM44, BAR1, SGN1, DJP1, MRS1, INA22, DAL1, DAL4, DAL2, DCG1,
NRE1, YPS6, YIR042C, NUC1, ELO1, ATP12, ERG20, QCR8, HSP150, TIM17, YUR1, GLG2, AIM23, MDV1, PAM16, GSM1, MEF2, MRPL49, TDH2, BNA1, PET191, SSC1, CYC1, OPI3, MOG1,
MIR1, BNA2, YJR079W, AIM24, TMH11, AIM25, RSM26, CPA2, RSM7, ATP2, IBA57, XPT1, TIM8, MPH3, SRY1, MIA40, MST1, ACP1, MTR2, STE3, MRPL38, MRP49, KDX1, RCN1, APE2,
RSM22, MCR1, SDH1, AVT3, SDH3, CTK1, MRPL31, CMC1, OCT1, KTI12, HAP4, CYT2, SRX1, MDH1, YNK1, TOA2, MDM35, PTM1, GPX1, ATP7, MRP17, YKR005C, MRPL13, FOX2, MIC60,
UTH1, KTR2, PAM17, ECM4, TRZ1, MRPL20, OMA1, PCK1, GEX2, YLL054C, YLL053C, AQY2, SDH2, TPO1, KNS1, COX19, PUF3, COX17, DNM1, PAM18, COX12, OSW2, PET309, MEF1, FMP25,
GAL2, SLS1, ASP3-2, ASP3-3, MAS1, UPS2, YLR179C, UPS1, MSS51, QRI5, HMX1, CDC123, CPR6, COA4, ADY4, LIP2, CQD2, HSP60, TMA7, GUF1, ATP14, YLR296W, YLR297W, ACO1, MRPL15,
YLR326W, GRX8, STP3, NAM2, SWC7, ATP10, CST9, COX8, YLR419W, LSM3, MRPL4, COX14, NDI1, COQ5, RPM2, AIM33, ATP18, CFF1, CPR3, AIM32, AMD1, RCF1, YML6, MRPL39, MIX17,
PLB1, CLU1, MSS1, MRPL3, SAM37, ARG7, UBX4, YTA12, MTG1, ATP25, ILV2, NCW1, NDE1, AIM36, MRPS8, MME1, PAI3, MRPS17, MRPL24, TOM40, MRPL44, MTF1, YHM2, COX7, PET111,
PPA2, FCP1, AEP2, MRPL33, DSS1, HER2, YME2, YMR317W, COS1, DDI2, SNO2, SNZ2, THI12, PEX6, ATP11, MRPS18, MRPL10, HCH1, MRPL17, YNL234W, URE2, PPN2, SPS19, MRPL19, YNL184C,
MRPL22, FMP41, YGP1, NAM9, YNL134C, TOM22, NAF1, MRP35, TOM70, POL1, MIC27, SWS2, APJ1, MSK1, LAT1, TOM7, YDJ1, POR1, MSG5, COX5A, IDH1, SAM50, PBI2, MRP7, CIT1,
TIM23, RCF2, ATP23, MRPL50, ABZ1, MRPS12, RSM19, MRX15, PET494, CSS3, FRE7, PPM2, ARG8, PFK27, GAS4, MDH2, TRM13, SMF1, PHM7, ATP19, SDH5, APM4, ARG1, AIM39, MSE1,
MDM38, IFM1, HSP10, STI1, PEP12, CYC2, STD1, YNG1, CYT1, NRT1, LEU9, AFI1, IDH2, LSC1, MDM32, MRPL23, PET123, MPC54, TUF1, LIP5, MCA1, MRM1, GEP3, MGM1, ODC2,
MCP1, PNT1, FSF1, FSH3, RDL2, CPA1, SPS4, MRS2, TEA1, MNE1, MSC6, GDH1, YOR389W, ERR1, PBI1, ATP15, FUM1, YAH1, HSP82, YPL216W, CBP3, TYW1, RTC6, MRPL40, COX10,
ODC1, COX11, MRP51, CAR1, SSE1, MSD1, FMP30, MGR2, MSY1, EEB1, YPL088W, YDC1, ATP4, UBP16, HTC1, TIM50, GRX5, ISM1, SUV3, RMI1, MRPS16, AIM45, REC8, MRX21, ATP20,
AGC1, SDD4, YME1, MSF1, YMC1, ROX1, GRS2, DIB1, MDM36, YPR099C, MRPL51, HOB2, CTR1, YLH47, TOM5, TAZ1, ASN1, TDA6, MRP2, RPC82, QCR2, ACS1, AIM2, BOL3, BOL1,
CYC3, YAT1, SWH1, FLO1, YAR066W, YBL112C, MIX23, ATP1, BNA4, MRP21, PRS4, SEF1, PRX1, YEL1, CMC2, IAI11, YBL055C, COR1, ECM13, MRPL16, RIB1, PET9, YBL029C-A, YBL029W, PIM1,
HAP3, RFT1, ACH1, COQ1, POA1, SCO2, HMT1, SCO1, ATP3, QDR3, TCM62, RFS1, YRO2, YBR062C, BAP2, RDH54, MIS1, SIP4, MPM1, MRPL8, COA3, TIM54, AIM22, ECM19, COQ21,
YGR027W-A, RUF5-2, YHR007C-A, MCO6, LLP1, YML040W, YNL054W-A, MIP6, COA2, YHR214C-C, YNL054W-B, YNCN0008C, ADF1, DPC13, YHR054C-B

RNA-seq analysis - TF Over-expression vs WT (indirect evidence; PMID 37643155). Strain MEP. Condition: YPD,log: Cells were grown in YP + 2% glucose (YPD) at 30°C, 200 rpm and harvested at log phase as a young control. Genes negatively regulated (522):
RXT2, YMC2, TPS1, CCZ1, YBR138C, SUP45, TBS1, ARL1, UBS1, GDT1, KTR4, NGR1, SDS24, YBR242W, YPT10, TSC10, SAF1, APE3, PHO89, MAL33, CHA1, VAC17, EMC1, GLK1, LSB5,
YCP4, CIT2, ADP1, CWH43, SYP1, ARE1, YCR050C, CPR4, ERS1, ADY3, WHI4, GDH2, YDL211C, CWC2, GLE1, NUS1, STE7, ATG9, SRF1, CDC53, PCL2, NUP84, ATG20, PHO2, NSE4,
RXT3, BRE1, LHP1, MED2, GCV1, VPS54, PST2, DBF4, TPS2, VTC5, GIS1, PDS1, TMA64, INO2, MKC7, SWI5, EKI1, NGG1, VPS64, UME6, UPC2, MNN10, MET32, CHL4, CTA1,
YAP6, AKR1, GLO2, DPP1, SRP101, SSD1, SUR2, CFT1, RSC3, MCM21, YSP2, PEX3, HXT7, HXT6, SPC110, CTS2, LSM6, ATO3, SAC7, PDR15, ADA2, PFA5, TFB3, SPP41, DIG2,
PHO8, PKH1, EMI2, GRH1, EUG1, DLD3, VMA8, FRD1, GEA2, EDC3, VAC8, GLC3, TIR1, HEM14, BUD25, FIR1, MXR1, ERG28, SPO73, HIS1, ICL1, RGI1, MOT2, YER079W, DOT6,
MET6, SWI4, SHO1, GDI1, RTR1, CCA1, SEC53, MIL1, CDC4, SMC1, CMK1, GSY1, ATG18, ECO1, CDC14, PTR3, MET10, OSW7, HXK1, ZRT1, BRR6, RTF1, SEC15, VRG4, EDC1,
HOS2, CDC55, TIP20, SPC105, MPS2, OCH1, ALK1, MPO1, THG1, YGR035C, TFC4, SCM4, MUP1, ERG25, ROM1, PRP38, DBF2, ASK10, NOP7, CLB1, CLB6, DAM1, SPT6, NUP57, YGR130C,
GPC1, YGR164W, ERG1, ATF2, OKP1, BUB1, FYV8, ADE3, TDA10, SER2, HSV2, BNS1, YAP1802, BRF1, GCN5, YGR266W, BIO2, YHL026C, AIM17, OPI1, YHL017W, ETP1, LAG1, NEM1, ERG11,
MYO1, BRL1, NCP1, SMF2, NOP10, HXT4, YHS7, SPL2, ARO9, YHR139C-A, CRP1, MTC6, RTT107, YAP1801, MPC2, ATG7, STB5, OYE2, SCH9, SET5, CSS1, POT1, NDC80, RPI1, RHO3,
COX5B, SLM1, SER33, GPP1, MMF1, NOT3, CST6, ULP2, IRR1, TIR3, DSN1, MET28, YAP5, DAL81, MGA2, YJL213W, OPT1, RCY1, RPL39, SET2, TPK1, YJL163C, DAS1, YAK1, GZF3,
SET4, GSH1, CTK2, OST1, AVT1, YJR015W, HUL4, MLO127, ANB1, PTK2, CBF1, NTA1, YMR1, TDA4, VPS70, BAT2, PGU1, LOT5, COY1, RPC25, SRP21, RAD27, YPF1, UTP11, CUE2,
HOT13, TEF4, YKL070W, MMO1, PHD1, SPC42, UGP1, TFA1, LAC1, BYE1, OSH6, ECM9, HFL1, GLG1, MTD1, TVP38, TGL4, ESL2, MMP1, FPS1, SSL1, SSK1, RSC58, SMF3, STU2,
MLO50, SPT8, ERG3, SHM2, EMP70, ALT1, NYV1, IOC2, KIN2, ZRT2, RKM5, SHH4, SEC10, YLR177W, SKG3, ATG26, NOP56, CRR1, ECM22, THI7, CSC1, HAP1, GSY2, IMH1, SFH1,
RPS25B, YLR345W, ILV5, NMD4, ELO3, CSR1, BDF1, BER1, TUS1, DIF1, VMA6, HMG2, PDP3, YML131W, ATR1, CAC2, TSL1, TAF13, COG8, SML1, SUR7, SRC1, YOX1, PLB2, HXT2,
SEC59, SOK2, EIS1, HOF1, MSN2, CCS1, CSM3, STB2, PGM2, EUC1, SPC24, ADE17, RPL15B, DLT1, GAT2, FDO1, SWP1, HLJ1, MSS11, SPT21, GCV2, ICY1, CLN1, ROT1, GAS3,
TRS130, ZRC1, FAA4, ROY1, YMR262W, ZDS1, UBP15, VNX1, YPT11, TOS6, PCL1, WSC2, ERG24, BNI1, NRD1, SUI1, SQS1, ALG9, RAP1, IES2, VID27, RTT106, RHO5, MDG1, SPC98,
DMA2, NOP15, TCB2, FKH2, OCA2, YNL018C, HOL1, DSE4, AIF1, HPF1, MCH4, SKM1, YOL107W, TPT1, IZH4, HAL9, MDM20, GPD2, GPM3, SMC5, TOS7, TLG2, CSI2, HST3, AKR2,
ETT1, ASE1, MSA1, GYP1, SGO1, UFE1, RTS2, TGL5, TCB1, VPS17, PNS1, ALE1, LAS17, SER1, MCT1, WTM1, HES1, SRL1, FAA1, FRT1, MIP1, ALA1, REV1, TFB6, SOG2,
ALD4, ATF1, FIT3, SAM3, KAR9, ACM1, DIP5, BBP1, VIK1, CET1, TPK2, APL5, MF(ALPHA)1, PPQ1, DAP1, RAD53, FRK1, SPO19, TBF1, VPS28, ALD6, SGF11, MET31, LSP1, HAT1,
SUT2, ATH1, APL4, THP3, OPY2, COG4, YTH1, PIS1, SPN1, TIF3, ATG13, SKI3, ARR2, BDH2, FRT2, BRN1, ROX3, KIP1, FUI1, HEK2, SHE1, MCM2, PDR3, DSF2, CHS2,
CST26, NRG2, AAC3, GWT1, EXO70, PSF2, YJL070C, GYP6, YBL005W-B, YDR170W-A, CSH1, YER160C, YGR161C-D, LSO2, YLR035C-A, YMR030W-A, YMR045C, SPO24, YBL005W-A, SNR41, YMR046C, ICR1

RNA-seq analysis - TF Over-expression vs WT (indirect evidence; PMID 37643155). Strain MEP. Condition: YPD,24h: Cells were grown in YP + 2% glucose (YPD) at 30°C, 200 rpm and mother cells were harvested 24h after estradiol addition (added at 2h post-inoculation). Genes negatively regulated (403):
YBR096W, ATG42, EXO5, SWD3, PCH2, FTH1, APE3, MAL31, CHA1, GID7, ATG22, GRX1, YCL002C, ADP1, POL4, SRD1, PER1, HCM1, CPR4, ERS1, CSM1, MPH2, HO, YDL218W, YDL211C,
ARF2, SRF1, DUN1, RAM1, SLC1, NPC2, YDL009C, PST2, IPT1, SHU2, TFB5, CDC1, MET32, CHL4, RMD5, EXG2, DIN7, AKR1, DON1, DPP1, PMT7, HIM1, YSP2, HXT7, HXT6,
CNL1, MOR1, LSM6, PDR15, ERD1, THI74, APT2, PPN1, NHX1, PEX29, PKH1, SEC20, SPG3, EMI2, EUG1, FIT1, SIT1, AVT2, NPP2, MIT1, IRC22, TIR1, ERG28, HMF1, RRT13,
RNR1, YOS1, PTP3, AVT6, YER121W, YER138W-A, FTR1, CCA1, AQY3, GSY1, HXK1, RMR1, CDC55, YGL176C, HUR1, MRM2, MF(ALPHA)2, ALG2, MST27, OCH1, SCW11, GET1, ERG4, MPO1, ERP6,
MSB2, UGA1, YGR035C, ERG25, PEX8, YGR079W, NNF2, CLB6, PTI1, PEX35, RNR4, BUB1, TDA10, MVB12, GPI1, TOS2, DIE2, BGL2, MAL11, COS6, ARN2, ARN1, VMR1, AIM17, YHL012W,
ERG11, BRL1, NCP1, DOG2, YHK8, PPE1, EPT1, YHR130C, CHS7, MTC6, PEX18, THP2, SUC2, COX5B, ICE2, RNR3, MMF1, DFG10, NEO1, TIR3, NAS2, YAP5, MGA2, GTT1, ECM25,
YJL193W, SOP4, RBH1, KRE9, YJL163C, FAR1, TRK1, SET4, PHS1, VPS55, ANB1, TDA4, YJR142W, BAT2, YJR149W, DAN1, PGU1, FRE2, ZRT3, TGL1, SHE2, RRN3, CWP1, HOT13, OSI1,
LAC1, BYE1, OSH6, HFL1, YSR3, YKR075C, UBP11, MMP1, FPS1, PAU17, POM33, YEH1, SPO75, SSL1, SMF3, PAU23, YLR046C, FRE8, MLO50, ERG3, PER33, SND2, SPC3, GAA1, ALT1,
CDC45, PDC5, TIS11, PUT1, GID11, ASP3-1, ASP3-2, ASP3-4, RFX1, YLR177W, COQ9, UCC1, ADY4, THI7, CSC1, SYM1, GSY2, BOP2, SEC22, DCS1, MCM5, CTS1, UBC12, EST2, TMA10,
GAS2, CIS1, DIC1, LUG1, BUD8, VPS38, DCR2, NMD4, MDM30, ELO3, CTF3, CCW14, TDA5, ECM30, DIF1, CAR2, VMA6, HMG2, RIF2, PDP3, GAB1, PAU4, COS3, MSC1, GTR1,
YML083C, HUG1, SPC2, YMD8, CGI121, CDC5, PLB2, ANY1, HXT2, SEC59, STB2, FET3, KAR5, PGM2, YMR141C, IMP1, INP2, FUS2, MLO1, YMR253C, URA10, RCE1, PRC1, KRE1, ABH1,
WSC2, ERG24, ATX1, YTP1, SSU72, PEX17, SPS18, SPC98, ESBP6, DSE4, ENB1, ZPS1, BSC6, YOL107W, WSC3, GAS5, TIR4, TIR2, YOR015W, HST3, BUB3, AKR2, RSB1, OST3, TCB1,
IAH1, SIA1, ATG40, PDR5, YRR1, DCS2, ALE1, DCI1, MCT1, WTM1, HES1, SSP2, SRL1, RDL1, YOR289W, MCH5, SFG1, COT1, REV1, ALD4, FIT2, FIT3, YPL277C, RBD2, ALG5,
RKM1, AFT2, PRM3, SVS1, PEP4, RRD2, BTS1, VPS28, ALD6, SGF11, ULA1, ATH1, ASA1, CLB2, KRE6, ARR3, FRT2, SWD1, PAU7, UIP3, SCS22, PIN4, PDR3, GPI18, GAL1,
FIG1, CNM1, TIP1, AAC3, PRY1, YHC3, IRC8, NFT1, YAR009C, YBR221W-A, YDR034C-D, YBL005W-B, YDR098C-B, CSH1, YDR316W-B, YDR365W-B, YER160C, YGR161C-D, YGR027W-B, YGR038C-B, YGR035W-A, YIR018C-A, YJR027W, LSO1, YLR157C-B,
YLR035C-A, YLR227W-B, YLR285C-A, YLR342W-A, YML039W, YMR045C, YOL103W-B, YOR142W-B, YOR316C-A, YPL257W-B, YPR158C-D, YPR137C-B, YBL005W-A, SNR51, YBR012W-B, YDR210C-D, YDR210W-B, YDR261C-D, YHR214C-B, YJR029W, YLR410W-B, YMR046C, YMR050C, YOR192C-B, YPR158W-B,
YNCO0029C, YNCL0032C, SRG1

RNA-seq analysis - TF Over-expression vs WT (indirect evidence; PMID 37643155). Strain MEP. Condition: YPD,48h: Cells were grown in YP + 2% glucose (YPD) at 30°C, 200 rpm and mother cells were harvested 48h after estradiol addition (added at 2h post-inoculation). Genes positively regulated (231):
LYS2, MRPS9, EHT1, MBA1, PYC2, OM14, FYV5, MIC10, PRD1, HIS4, HEM3, MRPL11, GGC1, INH1, DLD2, STF1, YFH1, QRI7, MDH3, COX9, IDP1, ATP16, ARO3, EHD3, RSM10,
MRPL1, KGD2, NUM1, HOM2, SDH4, MSS116, ADK1, COX20, HEM1, MRPL7, PMP3, ATP5, OMS1, TIM11, FRQ1, ATP17, SLF1, QCR7, HPA3, AFG1, RML2, RIP1, TIM9, HOM3, HIS1,
CEM1, ICL1, TRP2, GRX4, PDA1, SNZ3, AGX1, LPD1, MIC19, QCR6, DUG1, KGD4, MTO1, ARO8, COX13, COX4, RSM23, RMD9, MNP1, HEM2, FMP48, MRP13, PIL1, ASN2, QCR9,
RSM27, MRPL9, YHB1, MIC26, LSC2, MRP4, QCR10, SOD2, ARG4, COX6, LSM12, OM45, KGD1, MAM33, FIS1, TIM44, NUC1, ERG20, QCR8, GLG2, MDV1, GSM1, MEF2, SSC1, CYC1,
MIR1, YJR079W, AIM24, SFC1, CPA2, ATP2, MGM101, MIA40, ACP1, MCR1, SDH1, AVT3, SDH3, ABF1, HAP4, CWP1, CYT2, MDH1, YNK1, ATP7, MRPL13, MIC60, PCK1, SDH2, DPS1,
COX17, DNM1, AAT2, COX12, MEF1, UPS2, IDP2, HSP60, ATP14, YLR296W, ACO1, COX8, MRPL4, ERG13, NDI1, RPM2, ALO1, ATP18, CPR3, MRPL39, MIX17, CLU1, ERG5, PEX9, MRPL3,
ARG7, ILV2, NDE1, MRPS8, YHM2, COX7, AEP2, SNO2, SNZ2, MRPS18, MRPL10, ADE12, TOM70, MLS1, LEU4, MIC27, POR1, COX5A, IDH1, PBI2, CIT1, RCF2, RSM19, MDH2, ZEO1,
ATP19, MDM38, HSP10, CYT1, RGS2, LEU9, IDH2, LSC1, MDM32, TUF1, ODC2, FSF1, RDL2, YOR314W, PRO2, YOR343C, GDH1, ATP15, FUM1, TYW1, MRPL40, COX10, ODC1, MSD1, ATP4,
ERG10, SKS1, ATP20, MSF1, ROX1, DIB1, MDM36, YPR099C, MRPL51, CTR1, ASN1, RPC82, QCR2, AI2, AI3, AI5_BETA, BOL3, ATP1, SEF1, COR1, PET9, PIM1, ACH1, HTA2, HTB2,
ATP3, MRPL8, RDN5-6, YLR154C-H, MIP6, RDN5-2

RNA-seq analysis - TF Over-expression vs WT (indirect evidence; PMID 37643155). Strain MEP. Condition: YPD,24h: Cells were grown in YP + 2% glucose (YPD) at 30°C, 200 rpm and mother cells were harvested 24h after estradiol addition (added at 2h post-inoculation). Genes positively regulated (468):
LYS2, MRPL36, MRPS9, TYR1, MBA1, PYC2, OM14, HIS7, ARO4, MRPS5, TAE1, MRPL37, MRPL27, MIC10, PRD1, HIS4, BIK1, RNQ1, NFS1, ILV6, MRPL32, CIT2, RHB1, YDL241W, HEM3,
MRPL11, GGC1, INH1, DLD2, DLD1, UGA3, ENT1, YFH1, COX9, IDP1, KNH1, MRP10, PRM7, BSC1, PUS9, RTK1, ATP16, ARO3, EHD3, KRS1, RSM10, YDR042C, BAP3, HEM12, OCA6,
SLU7, SPO71, ALT2, MRPL1, ARO1, TAF12, KGD2, NUM1, HOM2, SUP35, RSM24, SDH4, MSS116, YDR222W, COX20, HEM1, LYS4, MRPL7, PHM6, MHR1, ATP5, OMS1, MRPL35, TIM11, MRPS28,
MRP1, BCS1, ATP17, YRA1, SHE9, DIT1, MRP20, CYM1, NPL3, MRPL28, JIP4, RIB3, MZM1, RSM28, SDH7, SLF1, QCR7, RML2, GLY1, RIP1, TIM9, GCN4, YEL008W, AFG3, TPA1,
RSM18, HOM3, HIS1, PET117, CEM1, VHR2, ICL1, ARG56, ALD5, ICP55, AIM10, TRP2, MET6, SSA4, COM2, OXA1, GRX4, FMP10, YER186C, SNZ3, OTU1, RPO41, AGX1, LPD1, MDJ1,
MIC19, QCR6, KGD4, MTO1, YGL235W, MTC3, VAM7, ARO8, COX13, COX4, TOS3, INO80, ARO2, MRF1, RSM23, NAB2, RMD9, ARC1, MNP1, MRH4, DST1, HEM2, PGD1, DPC29, MSP1,
FMP48, YGR054W, MRPL25, MRP13, CLD1, SHY1, ASN2, NAT2, CCM1, MRPS35, MSM1, CBP4, QCR9, ADE3, RSM27, MRPL9, PHB2, YHB1, MIC26, LSC2, RIE1, RAD2, CBP2, MUP3, MRP4,
QCR10, SOD2, ARG4, DED81, MAS2, THR1, COX6, CUP1-2, FYV4, RRP3, MSR1, COX23, MRPL6, RPN10, BAT1, YHR214W, IMD2, MCM10, FLX1, KGD1, HIS5, RSM25, MAM33, FIS1, GVP36,
TIM44, SGN1, INA22, LYS1, NRE1, YPS6, NUC1, ACO2, ERG20, QCR8, MDV1, PAM16, GSM1, MEF2, ILV3, SSC1, CYC1, MIR1, BNA2, YJR079W, AIM24, SFC1, RSM26, URA8, CPA2,
PXP2, RSM7, ATP2, STR2, MCM22, MGM101, YJR154W, AAD10, SRY1, TRP3, MIA40, MST1, MRPL38, RSM22, MCR1, SDH1, AVT3, SDH3, MRPL31, CMC1, HAP4, CYT2, MDH1, NUP100, YNK1,
OAR1, MAE1, ATP7, MRPL13, MIC60, MTD1, MRPL20, PCK1, SDH2, COX19, DPS1, COX17, DNM1, COX12, MEF1, MAS1, UPS2, ATP14, YLR296W, MRPL15, STP3, NAM2, ATP10, COX8, MRPL4,
YLR462W, NDI1, ATR1, RPM2, AIM33, ATP18, RCF1, YML6, SPT5, MIX17, CLU1, SOK2, MRPL3, SUB1, ARG7, YTA12, ATP25, ILV2, MGR3, NDE1, MRPS8, MME1, EAR1, MRPS17, MRPL24,
MRPL44, CUS1, YHM2, COX7, SAP30, PPA2, DSK2, DSS1, ADE4, SNZ2, ATP11, MRX6, PUS4, MRPL10, MRPL17, PPN2, CHS1, MRPL19, MRPL22, NAM9, TOM70, MLS1, LEU4, MIC27, MSK1,
AQR1, POR1, COX5A, YNL019C, PBI2, MRP7, CIT1, SMM1, RCF2, ATP23, MRPL50, ABZ1, MRX15, PET494, ARG8, ZEO1, ATP19, RTG1, GPD2, ARG1, AIM39, PRE6, MSE1, MDM38, IFM1,
SGT2, SLD7, YNG1, CYT1, RGS2, LEU9, ADE2, ORT1, MRPL23, PET123, TUF1, LIP5, MRM1, HIS3, DED1, ODC2, PNT1, HRK1, FSF1, MOD5, RDL2, YOR302W, CPA1, SPS4, YOR314W,
PRO2, TEA1, YOR343C, TYE7, MSC6, GDH1, ATP15, FUM1, YAH1, ATG41, FAS2, CBP3, PUS1, TYW1, CTI6, MRPL40, COX10, ODC1, MRP51, CAR1, SSE1, MSD1, FMP30, SSU1, YPL088W,
ATP4, YTA6, GRX5, ISM1, SUV3, SKS1, MET12, ATP20, SDD4, YME1, GLN1, MSF1, YMC1, ROX1, MDM36, YPR099C, RRG8, CTR1, YLH47, ASN1, URN1, TPO3, TDA6, MRP2, AOS1,
RPC82, QCR2, OPT2, CYC3, FLO1, YAR064W, ECM21, ATP1, MRP21, AST1, SEF1, CMC2, IAI11, SHP1, YBL055C, COR1, MRPL16, PET9, PIM1, ACH1, ATP3, TCM62, YRO2, BAP2, MIS1,
SIP4, ARP4, NET1, ARG2, MRPL8, TIM54, LYS20, SNR17A, YGR027W-A, RUF5-2, YHR007C-A, YLR156C-A, LYS21, ITS1-1, 15S_RRNa, SNR30, RDN25-1, YHR054C-B

RNA-seq analysis - TF Over-expression vs WT (indirect evidence; PMID 37643155). Strain MEP. Condition: YPD,48h: Cells were grown in YP + 2% glucose (YPD) at 30°C, 200 rpm and mother cells were harvested 48h after estradiol addition (added at 2h post-inoculation). Genes negatively regulated (179):
TKL2, YBR284W, CTP1, MAL33, MAL31, PAU24, GEX1, CHA1, CIT2, YCR025C, SSK22, FUB1, YDL009C, IRC3, YDR338C, MOR1, PDR15, MFA1, FIT1, DLD3, DSF1, SIT1, PAU2, TIR1, ACA1,
DSE1, ADH4, ZRT1, PRM8, SCW11, GID10, FHN1, BTN2, RTS3, PEX35, MAL12, ARN2, ARN1, YHK8, PCL5, ANS1, SOA1, SUC2, YIL089W, HOP1, RNR3, TIR3, OPT1, ROQ1, NCA3,
RRN7, SAG1, ANB1, YJR115W, DAN1, PGU1, OSI1, LAC1, MET14, YSR3, MET1, FLO10, GTT2, PAU17, OSW2, ALT1, SUL2, PDC5, TIS11, PUT1, ASP3-2, PUS5, RFX1, YLR177W, NCW2,
COQ9, IFH1, YLR225C, ADY4, THI7, MAP1, YLR257W, RED1, PDR8, BOP2, CMG1, CTS1, MEC3, COQ11, IMH1, SPH1, EST2, SGD1, GAS2, YLR345W, CIS1, KAP95, ORM2, LUG1, STE11,
SSQ1, ROM2, ELO3, CTF3, SMC6, VIP1, BER1, INA1, PUN1, VPS36, ATG17, SEN1, LEU3, NBP1, GAB1, YLR460C, HUG1, PLB2, SNZ1, LAF1, SPG4, YMR206W, TRI1, FAA4, DIA1,
FET4, MET2, AGA1, DSE4, YOL162W, YSP3, YOR008C-A, TIR2, YOR019W, RSB1, PDR5, RCN2, MCH5, FIT2, FIT3, YOR385W, DIP5, GRE1, MF(ALPHA)1, ATG5, REC8, PAU7, SSA3, MOH1, RRT1,
PDR3, GPI18, ECM8, YKR104W, YAR009C, YCL019W, YBL005W-B, YER160C, YGR161C-D, YGR027W-B, LSO1, YLR157C-C, YLR035C-A, YLR285C-A, YLR342W-A, YML039W, YMR045C, YOR142W-B, YPR158C-D, YBL005W-A, SNR55, SNR9, YBR012W-B, YDR210W-B, YLR159C-A,
YLR410W-B, YMR046C, YNCP0019W, RDN5-4

RNA-seq analysis - TF Over-expression vs WT (indirect evidence; PMID 40616060). Strain s6. Condition: Strains sequentially activated on 2% YPD agar, aerobically propagated in 5% YPD, and 0.5 g DCW cells were inoculated into 10% YPDX medium (10 g/L yeast extract, 20 g/L peptone, 60 g/L glucose, and 40 g/L xylose, pH 5) for incubation at 35 °C with agitation in a 300-mL conical flask, with supplementation of acetic acid (2.4 g/L) and formic acid (0.46 g/L) for 7 h (xylose fermentation stage). Transcription factor gene overexpression. Genes negatively regulated (682):
PAU8, NHP6B, PHO3, YBR096W, FES1, SND3, YBR137W, YSW1, AMN1, EXO5, SWD3, ECM31, DTR1, MSI1, BEM1, DER1, MCM7, AME1, AAG1, ERT1, ALG7, DUT1, YBR284W, CTP1, YBR292C,
MAL32, PAU24, COS2, CHA1, KAR4, APA1, MGR1, GFD2, GRX1, AGP1, KCC4, BUD3, YCR001W, HSP30, YCR022C, PMP1, RIM1, MATALPHA2, TVS1, RAD18, FIG2, HO, YDL218W, UGA4, TRM8,
NUS1, LDB17, CDC53, HNT1, YDL124W, RPL13A, THI3, MRK1, BDF2, TSR1, PSA1, MCH1, SLC1, NPC2, PRM7, YDL012C, APC11, PSF1, MRH1, RPC11, YOS9, OCA6, FMP16, RAD55, SHU2,
SSS1, RUB1, CDC37, UPS3, REF2, MSC2, AHA1, YDR215C, HTA1, LYS4, TRS23, VHS1, YAP6, DIN7, PMP3, SUR2, CPR5, DAD4, ASP1, HXT7, HXT6, YDR344C, SVF1, HPT1, DIT2,
DIT1, STE14, APT2, ADA2, MFA1, SNM1, PKH1, IZH1, PLM2, GNP1, FPR2, SPS2, SPS1, API2, HSP31, RMD6, HXT13, SIT1, YEF1, UTR2, CYC7, VMA3, UBC8, YEL008W, MIT1,
MNN1, TIR1, PRE1, CHZ1, ZRG8, HVG1, YER039C-A, MXR1, ERG28, MEI4, SPO73, PIC2, FCY21, RGI1, SER3, SBH1, SHC1, AST2, SSA4, DSE1, FTR1, SPI1, BUR6, DMC1, PUG1,
YER188W, DAK2, MOB2, RPL22B, GAT1, YFL015C, HSP12, GSY1, IGD1, ULI1, ECO1, RRT5, YFR035C, KEG1, PAU11, HXK2, YGL230C, OST5, VRG4, YPT32, ATG1, TOS3, ARI1, SCS3, MET13,
TOS8, YGL088W, MMS2, HNM1, PUS2, DUO1, YBP2, RNA15, SCW11, KAP122, ERG26, EFM5, PRP18, CAX4, ACB1, RME1, SCM4, YGR050C, FMP48, MCO32, SPR3, ADE6, PEX8, FHN1, BTN2,
YGR153W, PTI1, CHO2, RTS3, RBG2, SNG1, TRX2, YGR210C, CCH1, BNS1, CPD1, SOL4, MGA1, RIE1, ERV29, IMA1, MAL12, COS6, MUP3, ECM29, WSC4, DUR3, LAG1, GPA1, ERG11,
SPO13, FSH1, CUP1-1, CUP1-2, RPP1, HTD2, DYS1, STE12, RTC3, GAR1, GRE3, ARO9, YHR139C-A, DSE2, SKG6, OYE2, SCH9, YHR210C, IMA3, SUC2, RPI1, POR2, SPO22, RNR3, MMF1,
DFG10, PRM2, BAR1, PDR11, YIL012W, TIR3, PRI1, DAL3, YPS6, ACO2, YJL193W, SWE1, PFD1, RFA3, ASG7, FMP33, INO1, URA2, YJL118W, ASF1, SET4, PHS1, YJL027C, RRN7, YJL007C,
PRE3, CYC1, MOG1, STE18, YJR115W, TDA4, STE24, ILM1, RSF2, YJR146W, HMS2, DAN1, URA1, MTR2, FAS1, MCD4, MCR1, RRN3, SSH4, KTI12, APE1, YKL097C, DHR2, LHS1, OAR1,
DEF1, MMO1, PHD1, YKR005C, PRY2, YKR015C, GAP1, YKR041W, MSA2, TPO1, HSP104, PAU17, SSA2, POM33, YEH1, THI73, UBR2, ERG3, MNL2, PER33, CSF1, ERG27, CDC45, LCL2, AHP1,
CCW12, YLR111W, YLR112W, YLR126C, PDC5, PUT1, ACS2, APS1, TFS1, PBA1, CPR6, ARV1, NEJ1, CTS1, YLR297W, HRI1, YLR326W, REC102, GAS2, CIS1, KAP95, DIC1, ORM2, LUG1, GRX8,
YLR365W, URA4, SEN1, ECM30, GMC2, YLR460C, PAU4, YRF1-5, ERO1, YML083C, HMG1, NTE1, HUG1, SUR7, TSA1, UNG1, PPZ1, CDC5, PLB2, YMR007W, PLB1, HXT2, ERG5, YET2, KAR5,
NAT4, MOT3, SDD2, ISF1, PDL32, LAF1, REC114, GAT2, CIN4, YMR141C, NDE1, ALD3, DDR48, SPT21, YMR187C, ICY1, SCJ1, TRS130, ESC1, FUS2, GTO3, YMR254C, ROY1, URA10, ATM1,
SCW10, ELP6, YMR320W, COS1, EGT2, WSC2, HCH1, ERG24, LYP1, FOL1, NRD1, MPA43, SSU72, MER1, YNL195C, YNL194C, YNL190W, RIA1, YNL162W-A, PGA1, ALF1, LSM7, MFA2, MEP2, FPR1,
YNL134C, CYB5, NIS1, SUN4, YDJ1, MTQ1, SLM2, GPI15, HHT2, HHF2, EFM6, PBI2, SPO1, SIS1, LST8, CSE2, ACC1, AGA1, DSE4, YNR071C, AIF1, COS10, YOL162W, YOL159C-A, DCP1,
RIB4, MED7, GAS4, YGK3, HRP1, MCH4, YOL118C, YOL107W, WSC3, SPO21, IRA2, THI20, SPE2, OPI10, SIL1, YAP7, IRC10, PLB3, CSI2, YOR008C-A, BUB3, RSB1, TMC1, LEU9, THI80,
HEM15, GAC1, YOR186W, DED1, KIN4, HES1, SRL1, CLP1, GPN2, DSE3, YOR268C, MPD1, YOR289W, TIM18, MUM3, MBF1, SPS4, SFG1, FAA1, UBC11, TYE7, REV1, VTS1, YOR365C, DIP5,
ATG41, CIN2, HSP82, YAR1, USV1, GUP2, POS5, RTT10, PPQ1, DAP1, SVS1, AIM44, FRK1, GIP3, SSE1, YPL080C, YPL062W, LEE1, PMA2, CTF19, IRC15, YPR015C, YOP1, THP3, TFB4,
ROX1, HOS1, SPE3, YPR071W, ASA1, SNT309, PRE2, HOB2, MEP3, NCE102, SUE1, URN1, MAY24, PIN3, TDA6, CSA1, DPM1, ARR2, SNR161, SNR81, SNR82, SNR83, SNR86, SNR87, BDH2,
POP5, SSA1, EFB1, SWD1, FLO1, YBL112C, PAU9, RRT1, YBL044W, FUI1, PRE7, ERD2, APL3, SHE1, YBL029C-A, YBL029W, YBL028C, LDB7, HHF1, HHT1, YBR013C, YBR032W, YBR062C, NRG2, TIP1,
HSP26, RDH54, UBC4, AAC3, GWT1, PRY3, SMC3, LAS21, ZAP1, IRC8, MHP1, TAD2, KAR2, BET4, MAD2, YBR182C-A, YBR196C-A, YBR200W-A, SNR19, YDR246W-A, YER053C-A, TLC1, YGR146C-A, RUF5-2, YGR204C-A,
SNR11, RDN58-2, YJL136W-A, YIL046W-A, LSO1, HSK3, SNR189, YLR406C-A, YMR001C-A, YML054C-A, YMR242W-A, SNR10, SNR18, KSH1, YOL155W-A, SNR13, LSR1, SNR128, SNR3, SNR31, SNR32, SNR33, SNR34, SNR35, SNR36,
SNR37, SNR4, SNR40, SNR42, SNR44, SNR45, SNR46, SNR5, SNR51, SNR55, SNR57, SNR62, SNR63, SNR64, SNR68, SNR7-L, SNR7-S, SNR79, SUF5, SUP17, SUP5, YGR161W-C, YNCH0006C, YNCO0029C, YNCB0016W,
YNCD0012W, YNCG0021W, YNCJ0006W, YNCJ0013C, YNCJ0026W, YNCL0008W, YNCO0019W, YNCD0021C, YNCE0018W, YNCI0011W, YNCJ0002C, YNCL0047W, YNCK0016W, YNCD0008W, YNCJ0029W, YNCD0009W, YNCB0015W, YNCE0010W, YNCJ0014C, YNCG0025C, YNCJ0023C, YNCF0009C, YNCD0024C, RPR1, SRG1,
YDL007C-A, DPM2, RUF5-1, YHR054C-B, YHR052C-B, YLR379W-A, YJR107C-A

RNA-seq analysis - TF Over-expression vs WT (indirect evidence; PMID 40616060). Strain s6. Condition: Strains sequentially activated on 2% YPD agar, aerobically propagated in 5% YPD, and 0.5 g DCW cells were inoculated into 10% YPDX medium (10 g/L yeast extract, 20 g/L peptone, 60 g/L glucose, and 40 g/L xylose, pH 5) for incubation at 35 °C with agitation in a 300-mL conical flask for 7 h (xylose fermentation stage). Transcription factor gene overexpression. Genes negatively regulated (1591):
YAL064W-B, TDA8, FLO9, PHO3, PHO5, YBR096W, MMS4, FES1, VID24, IML3, CYC8, RAD16, LYS2, TKL2, TPS1, MEC1, IRA1, YBR144C, ARA1, ICS2, AMN1, TOS1, EXO5, PEX32, SSE2,
SWD3, ECM31, DTR1, RPS6B, YBR184W, PCH2, GDT1, RPS9B, AIM4, MSI1, PGI1, YBR197C, TAF5, KTR4, MCM7, KTR3, DUR12, ERV15, NGR1, PYC2, PDB1, ROT2, PBP2, VHC1, AAG1,
VVS1, ALG7, SPO23, SHG1, PPS1, SAF1, SSH1, YBR284W, CTP1, MAL33, PAU24, APA1, KTA1, SPS22, EMC1, MGR1, GID7, SRO9, GFD2, FUS1, KCC4, NFS1, GBP2, SGF29, PGS1,
YCL002C, YCL001W-A, YCR001W, CDC10, ADP1, PGK1, CWH43, YCR022C, YCR023C, YCR025C, FEN2, SYP1, BPH1, MATALPHA1, RRT12, CTR86, TVS1, BUD31, HCM1, RAD18, SED4, CPR4, FUB1, SRB8, TUP1,
ABP1, FIG2, KIN82, MSH3, CDC39, COS7, MPH2, SOR2, HXT15, ADY3, GUD1, BRE4, PTP1, HO, WHI4, FMP45, HEM3, RTN2, ACK1, YDL199C, ASF2, SEC31, SNF3, NUS1, PPH22,
YDL186W, VMA1, PCL9, DLD2, AIR2, GLT1, UGA3, NRP1, MSH5, LDB17, YDL144C, RPO21, RGT2, RPL35B, RDI1, PPH21, SRF1, CDC53, RPP1B, YDL129W, VCX1, PCL2, UBP1, YFH1, PMT1,
PMT5, YDL086W, YDL085C-A, NDE2, SUB2, RPL13A, THI3, MRK1, AHK1, SYO1, TSR1, MCH1, SLC1, NPC2, PRM7, BSC1, PUS9, GPD1, OSH2, NOP1, GRX6, YDL009C, RPT2, PTC1, MCD1,
NTH1, RAD57, PSF1, DAS2, ATG31, VPS54, MRH1, LYS14, YDR034C-A, HEM13, RPC11, TPI1, LCB2, AIM7, RPS13, RRG1, RTR2, RAD55, SHU2, ARX1, STE5, ARP10, VBA4, YCF1, DOP1,
MKC7, SWI5, HSP42, SUP35, ARG82, NGG1, UPS3, REF2, MSC2, EBS1, GTB1, YDR222W, PCF11, LYS4, TRS23, RKM4, HSP78, DIN7, GCN2, SUR2, BFR2, HNT2, PMT7, GIC2, SUM1,
RAD34, HIM1, YFT2, SWR1, HXT7, HXT6, YDR344C, HXT3, YPQ2, EAF1, DXO1, PHO92, ARO10, UBA2, SPT3, DIT2, DIT1, SIZ1, STE14, ERD1, RAD30, SIP1, BNA7, THI74, RPS17B,
